Organism: Saccharomyces cerevisiae S288C
Source: Gene Ontology annotations (SGD)

Targets (3):
- YPT52 (S000001722), Rab family GTPase YPT52: target of guanyl-nucleotide exchange factor activity, direct assay, PMID 23612966
- YPT53 (S000005037), Rab family GTPase YPT53: target of guanyl-nucleotide exchange factor activity, direct assay, PMID 23612966
- VPS21 (S000005615), Rab family GTPase VPS21: target of guanyl-nucleotide exchange factor activity, direct assay, PMID 23612966

Protein: MUK1
Regulator gene: S000005991, guanine nucleotide exchange factor MUK1
